Tyrosine, Tryptophan, and Phenylalanine Metabolism in Escherichia coli UMNK88
Subsystem of iUMNK88_1353, a genome-scale metabolic model of Escherichia coli UMNK88. It holds 23 reactions and 24 genes.

1. 3-deoxy-D-arabino-heptulosonate 7-phosphate synthetase (DDPA), EC 2.5.1.54
   D-Erythrose 4-phosphate + H2O + Phosphoenolpyruvate → 2-Dehydro-3-deoxy-D-arabino-heptonate 7-phosphate + Phosphate  (cytosol)
   Genes: UMNK88_3254 or UMNK88_792 or UMNK88_2167

2. 3-dehydroquinate synthase (DHQS), EC 4.2.3.4
   2-Dehydro-3-deoxy-D-arabino-heptonate 7-phosphate → 3-Dehydroquinate + Phosphate  (cytosol)
   Genes: aroB

3. 3-dehydroquinate dehydratase, irreversible (DHQTi), EC 4.2.1.10
   3-Dehydroquinate → 3-Dehydroshikimate + H2O  (cytosol)
   Genes: aroD

4. Shikimate dehydrogenase (SHK3Dr), EC 1.1.1.25, 1.1.1.282
   3-Dehydroshikimate + H+ + Nicotinamide adenine dinucleotide phosphate - reduced ⇌ Nicotinamide adenine dinucleotide phosphate + Shikimate  (cytosol)
   Genes: UMNK88_2155 or aroE

5. Shikimate kinase (SHKK), EC 2.7.1.71
   ATP + Shikimate → ADP + H+ + Shikimate 5-phosphate  (cytosol)
   Genes: UMNK88_4156 or UMNK88_437

6. 3-phosphoshikimate 1-carboxyvinyltransferase (PSCVT), EC 2.5.1.19
   Phosphoenolpyruvate + Shikimate 5-phosphate ⇌ 5-O-(1-Carboxyvinyl)-3-phosphoshikimate + Phosphate  (cytosol)
   Genes: aroA

7. Chorismate synthase (CHORS), EC 4.2.3.5
   5-O-(1-Carboxyvinyl)-3-phosphoshikimate → Chorismate + Phosphate  (cytosol)
   Genes: aroC

8. Anthranilate synthase (ANS), EC 4.1.3.27
   Chorismate + L-Glutamine → Anthranilate + L-Glutamate + H+ + Pyruvate  (cytosol)
   Genes: trpD and trpE

9. Acetyl-CoA:anthranilate acetyltransferase (ACANTHAT)
   Acetyl-CoA + Anthranilate → N-Acetylanthranilate + Coenzyme A  (cytosol)
   Genes: UMNK88_1867

10. Anthranilate phosphoribosyltransferase (ANPRT), EC 2.4.2.18
   Anthranilate + 5-Phospho-alpha-D-ribose 1-diphosphate → Diphosphate + N-(5-Phospho-D-ribosyl)anthranilate  (cytosol)
   Genes: trpD

11. Phosphoribosylanthranilate isomerase (irreversible) (PRAIi), EC 5.3.1.24
   N-(5-Phospho-D-ribosyl)anthranilate → 1-(2-Carboxyphenylamino)-1-deoxy-D-ribulose 5-phosphate  (cytosol)
   Genes: UMNK88_1592

12. Indole-3-glycerol-phosphate synthase (IGPS), EC 4.1.1.48
   1-(2-Carboxyphenylamino)-1-deoxy-D-ribulose 5-phosphate + H+ → C'-(3-Indolyl)-glycerol 3-phosphate + CO2 + H2O  (cytosol)
   Genes: UMNK88_1592

13. Tryptophan synthase (indoleglycerol phosphate) (TRPS1), EC 4.2.1.20
   C'-(3-Indolyl)-glycerol 3-phosphate + L-Serine → Glyceraldehyde 3-phosphate + H2O + L-Tryptophan  (cytosol)
   Genes: trpA and trpB

14. Tryptophanase (L-tryptophan) (TRPAS2), EC 4.1.99.1
   H2O + L-Tryptophan ⇌ Indole + Ammonium + Pyruvate  (cytosol)
   Genes: tnaA

15. Tryptophan synthase (indole) (TRPS2), EC 4.2.1.122, 4.2.1.20
   Indole + L-Serine → H2O + L-Tryptophan  (cytosol)
   Genes: trpA and trpB

16. Tryptophan synthase (indoleglycerol phosphate) (TRPS3), EC 4.1.2.8, 4.2.1.20
   C'-(3-Indolyl)-glycerol 3-phosphate → Glyceraldehyde 3-phosphate + Indole  (cytosol)
   Genes: trpA and trpB

17. Phenylalanine transaminase (PHETA1), EC 2.6.1.57, 2.6.1.5, 2.6.1.9, 2.6.1.1
   2-Oxoglutarate + L-Phenylalanine ⇌ L-Glutamate + Phenylpyruvate  (cytosol)
   Genes: UMNK88_4910 or UMNK88_1081 or ilvE

18. Tyrosine transaminase (TYRTA), EC 2.6.1.57, 2.6.1.5, 2.6.1.9, 2.6.1.1
   2-Oxoglutarate + L-Tyrosine ⇌ 3-(4-Hydroxyphenyl)pyruvate + L-Glutamate  (cytosol)
   Genes: UMNK88_4910 or UMNK88_1081

19. Chorismate mutase (CHORM), EC 5.4.99.5
   Chorismate → Prephenate  (cytosol)
   Genes: UMNK88_3252 or tyrA

20. Prephenate dehydrogenase (PPND), EC 1.3.1.12
   Nicotinamide adenine dinucleotide + Prephenate → 3-(4-Hydroxyphenyl)pyruvate + CO2 + Nicotinamide adenine dinucleotide - reduced  (cytosol)
   Genes: tyrA

21. Prephenate dehydratase (PPNDH), EC 4.2.1.91, 4.2.1.51
   H+ + Prephenate → CO2 + H2O + Phenylpyruvate  (cytosol)
   Genes: UMNK88_3252

22. Quinate dehydrogenase (QUINDH), EC 1.1.1.24, 1.1.1.282
   Nicotinamide adenine dinucleotide + Quinate ⇌ 3-Dehydroquinate + 2 H+ + Nicotinamide adenine dinucleotide - reduced  (cytosol)
   Genes: UMNK88_2155

23. Phospho-L-tyrosine phosphatase (periplasmic) (TYRPpp)
   H2O + Phosphotyrosine → Phosphate + L-Tyrosine  (periplasm)
   Genes: UMNK88_4913